Caption: The one carbon cycle and the transsulphuration pathway. The one carbon cycle (upper part) provides activated methyl groups for transmethylation reactions: methionine is the carbon unit donor, being activated by adenosylation to SAMe. Release of the carbon unit to any acceptor generates S-adenosyl-homocysteine and then Hcy. Hcy is subsequently remethylated (recycled) to methionine. Alternatively, Hcy may enter the transsulphuration pathway (lower part) by forming a complex with serine by the highly regulated cystathionine β-synthase (4), leading to the synthesis of GSH.
Paper: The importance of the one carbon cycle nutritional support in human male fertility: a preliminary clinical report. Maurizio Dattilo, et al. Reprod Biol Endocrinol. 2014;12:71-71. PMC4119238, Figure 1
Pathway figure: The one carbon cycle and the transsulphuration pathway
